# 7beta-hydroxysteroid dehydrogenase (NADP+)
EC 1.1.1.201
Class: Oxidoreductases > Acting on the CH-OH group of donors > With NAD+ or NADP+ as acceptor
Systematic name: 7beta-hydroxysteroid:NADP+ 7-oxidoreductase
Also called: NADP+-dependent 7beta-hydroxysteroid dehydrogenase; 7beta-hydroxysteroid dehydrogenase (NADP+)

[Reaction]
- a 7beta-hydroxysteroid + NADP+ = a 7-oxosteroid + NADPH + H+

[Reactions in KEGG]
- 7beta-Hydroxysteroid + NADP+ <=> 7-Oxosteroid + NADPH + H+ (R03753)

[Substrates]
- 7beta-hydroxysteroid; NADP+

[Products]
- 7-oxosteroid; NADPH; H+

[Pathways]
- Secondary bile acid biosynthesis (map00121)

[Comment]
- Catalyses the oxidation of the 7beta-hydroxy group of bile acids such as ursodeoxycholate.

[Orthologs]
- 7beta-hydroxysteroid dehydrogenase (NADP+) (K23231)

[History]
- EC 1.1.1.201 created 1984

[References]
- Hirano S and Masuda N. Characterization of NADP-dependent 7 beta-hydroxysteroid dehydrogenases from Peptostreptococcus productus and Eubacterium aerofaciens. Appl Environ Microbiol 43:1057-63 (1982) PMID:6954878
- MacDonald IA and Roach PD. Bile induction of 7 alpha- and 7 beta-hydroxysteroid dehydrogenases in Clostridium absonum. Biochim Biophys Acta 665:262-9 (1981) PMID:6945134
- MacDonald IA et al. Formation of ursodeoxycholic acid from chenodeoxycholic acid by a 7 beta-hydroxysteroid dehydrogenase-elaborating Eubacterium aerofaciens strain cocultured with 7 alpha-hydroxysteroid dehydrogenase-elaborating organisms. Appl Environ Microbiol 44:1187-95 (1982) PMID:6758698
